Reaction: (R)-carnitine + Carboxylic acid = O-Acylcarnitine + H2O
Not balanced or not checked.
Compounds:
- (R)-carnitine (MNXM1105737; chebi:16347), C7H15NO3, charge 0, SMILES C[N+](C)(C)C[C@H](O)CC(=O)[O-]
- Carboxylic acid (MNXM739620; seedM:cpd00049), CHO2*, charge 0, SMILES [*]C(=O)O[H]
- O-Acylcarnitine (MNXM727536; seedM:cpd12064), C8H14NO4*, charge 0, SMILES [*]C(=O)O[C@H](CC(=O)[O-])C[N+](C)(C)C
- H2O (WATER; mnx:WATER), H2O, charge 0, SMILES [H]O[H]

The same reaction in each source database:
- ModelSEED: H2O + O-Acylcarnitine = Carboxylic acid + H+ + Carnitine

Names: O-Acylcarnitine acylhydrolase; R01924; acylcarnitine hydrolase
EC numbers: 3.1.1.28 (acylcarnitine hydrolase)
Source identifiers: ModelSEED rxn06062
MetaNetX MNXR147464
